Curated chemical-gene interactions, Comparative Toxicogenomics Database
Organism: Mus musculus

Interactions in context:
- the compound binds to and results in increased activity of AHR protein (PMID 18835618)

Compound: diethofencarb (MeSH C070961)
